# 2-Methylthio-N6-L-threonylcarbamoyladenine in tRNA
KEGG compound C20752
Also called: 2-(Methylsulfanyl)-N6-L-threonylcarbamoyladenine in tRNA; ms2t6A in tRNA

[Properties]
  Formula: C16H23N6O11PS(C5H8O6PR)n(C5H8O6PR)n

[Reactions]
  N6-L-Threonylcarbamoyladenine in tRNA + Sulfur donor + 2 S-Adenosyl-L-methionine <=> 2-Methylthio-N6-L-threonylcarbamoyladenine in tRNA + S-Adenosyl-L-homocysteine + L-Methionine + 5'-Deoxyadenosine (R10649, EC 2.8.4.5)
  2-Thio-N6-L-threonylcarbamoyladenine in tRNA + S-Adenosyl-L-methionine <=> 2-Methylthio-N6-L-threonylcarbamoyladenine in tRNA + S-Adenosyl-L-homocysteine (R10651, EC 2.8.4.5)

[Comment]
  Generic compound in reaction hierarchy

[Cross-references]
  PubChem: 254741220
